Kinetic measurements of one enzymatic reaction
Sorbus aucuparia: 4-hydroxycoumarin synthase (EC 2.3.1.208).
  - forward direction; recombinant; pH 7, 35 °C; concentration(unknown compound) 0.008 mg/ml, kcat 0.0045 s^-1, concentration(Malonyl-CoA) 5.6e-05 M, concentration(2-Hydroxybenzoyl-CoA) 1.6e-07 to 2.4e-06 M, Km(2-Hydroxybenzoyl-CoA) 8e-07 M, kcat/Km(2-Hydroxybenzoyl-CoA) 5625 M^-1 s^-1
  - forward direction; recombinant; pH 7, 35 °C; concentration(2-Hydroxybenzoyl-CoA) 4.6e-07 to 6.9e-06 M, kcat/Km(2-Hydroxybenzoyl-CoA) 1.272e+04 M^-1 s^-1, concentration(unknown compound) 0.008 mg/ml, kcat 0.02933 s^-1, Km(2-Hydroxybenzoyl-CoA) 2.3e-06 M, concentration(Malonyl-CoA) 5.6e-05 M
  - forward direction; recombinant; pH 7, 35 °C; kcat 0.037 s^-1, concentration(unknown compound) 0.008 mg/ml, concentration(Malonyl-CoA) 5.6e-05 M, kcat/Km(2-Hydroxybenzoyl-CoA) 1.149e+04 M^-1 s^-1, concentration(2-Hydroxybenzoyl-CoA) 6.4e-07 to 9.6e-06 M, Km(2-Hydroxybenzoyl-CoA) 3.2e-06 M
Also curated for: Sorbus aucuparia EC 2.3.1.208 4-hydroxycoumarin synthase (PMID 19757094).

Reaction: Malonyl-CoA + 2-Hydroxybenzoyl-CoA <-> 2 Coenzyme A + CO2 + 4-Hydroxycoumarin (SABIO-RK)
MetaNetX Reaction: MNXR172293